Organism: Homo sapiens
Source: UniProt tissue, tissue

Members (2):
- XIRP1, XIRP2

Category: Areas of Z-disk disruption